rho cell motility signaling pathway

Organism: Homo sapiens
Source: BioCarta (as imported by the Pathway Interaction Database) rhopathway

Outcomes:
- focal adhesion formation: activators (+): PIP2/Talin/Vinculin {active}
- actin filament stabilization: activators (+): CFL1
- actin filament stabilization: activators (+): MLC2v (MYL2) {active}
- actin filament polymerization: activators (+): PIP2/Gelsolin {active}
- actin filament polymerization: activators (+): Rho-Kinase Dia/Profilin {active}

Steps (the source gives no order; links and order are inferred where one step's product is used by another):

Step 1.
Reaction: ARHA (RHOA) {active} → ARHA (RHOA)
Enzyme or catalyst: GAP
Where:
  GAP = any of ARHGAP6, ARAP1, n-CHIMERIN (CHN1), p67phox (NCF2), ARFGAP3, ARFGAP1, ARAP2, DDEF1 (ASAP1), ARHGAP1, ARHGAP4, DDEF2 (ASAP2), RALBP1, ARHGAP5
Leads to: step 2

Step 2.
Reaction: ARHA (RHOA) + guanosine 5`-triphosphate → ARHA (RHOA) {active} + nucleoside diphosphate
Enzyme or catalyst: Rho GEFs
Where:
  Rho GEFs = any of ARHGEF1, TRIO, Vav (VAV1), ARHGEF5, TIAH-1, ARHGEF11 (CACNA1A)
Leads to: step 1, step 9, step 12, step 13, step 3, actin filament polymerization

Step 3.
Reaction: ROCK1 → ROCK1 {active}
Enzyme or catalyst: ARHA (RHOA) {active}
Leads to: step 4, step 7, step 5

Step 4.
Reaction: MLC2v (MYL2) → MLC2v (MYL2) {active}
Enzyme or catalyst: ROCK1 {active}
Leads to: step 5, actin filament stabilization

Step 5.
Reaction: MLC2v (MYL2) {active} → MLC2v (MYL2)
Enzyme or catalyst: MLCP (PPP1R12B)
Inhibitors (-): ROCK1 {active}
Leads to: step 4, step 6

Step 6.
Reaction: MLC2v (MYL2) → MLC2v (MYL2) {active}
Enzyme or catalyst: smooth-muscle-myosin-light-chain kinase (MYLK)
Leads to: step 5, actin filament stabilization

Step 7.
Reaction: LIM KINASE (LIMK1) → LIM KINASE (LIMK1) {active}
Enzyme or catalyst: ROCK1 {active}
Leads to: step 8

Step 8.
Reaction: CFL1 → CFL1 {inactive}
Inhibitors (-): LIM KINASE (LIMK1) {active}

Step 9.
Reaction: PI-4-P5K → PI-4-P5K {active}
Enzyme or catalyst: ARHA (RHOA) {active}
Where:
  PI-4-P5K = complex of PI-4-P5K-type I alpha (PIP5K1A), PI-4-P5K-type I beta (PIP5K1B)
  PI-4-P5K {active} = complex of PI-4-P5K-type I alpha (PIP5K1A), PI-4-P5K-type I beta (PIP5K1B)
Leads to: step 10, step 11

Step 10.
Reaction: PIP2/Talin/Vinculin → PIP2/Talin/Vinculin {active}
Enzyme or catalyst: PI-4-P5K {active}
Where:
  PIP2/Talin/Vinculin = complex of Talin (TLN1), Vinculin (VCL), PIP2
  PIP2/Talin/Vinculin {active} = complex of Talin (TLN1), Vinculin (VCL), PIP2
Leads to: focal adhesion formation

Step 11.
Reaction: PIP2/Gelsolin → PIP2/Gelsolin {active}
Enzyme or catalyst: PI-4-P5K {active}
Where:
  PIP2/Gelsolin = complex of GELSOLIN (GSN), PIP2
  PIP2/Gelsolin {active} = complex of PIP2, GELSOLIN (GSN)
Leads to: actin filament polymerization

Step 12.
Reaction: Rho-Kinase Dia/Profilin → Rho-Kinase Dia/Profilin {active}
Enzyme or catalyst: ARHA (RHOA) {active}
Where:
  Rho-Kinase Dia/Profilin = complex of mDIA (DIAPH1), Profilin (PFN1)
  Rho-Kinase Dia/Profilin {active} = complex of Profilin (PFN1), mDIA (DIAPH1)
Leads to: actin filament polymerization

Step 13.
Reaction: ARHA (RHOA) {active} → ARHA (RHOA) {inactive}
Enzyme or catalyst: exoenzyme C3

Genes (32): ARAP1, ARAP2, ARFGAP1, ARFGAP3, ARHGAP1, ARHGAP4, ARHGAP5, ARHGAP6, ARHGEF1, ARHGEF5, ASAP1, ASAP2, CACNA1A, CFL1, CHN1, DIAPH1, GSN, LIMK1, MYL2, MYLK, NCF2, PFN1, PIP5K1A, PIP5K1B, PPP1R12B, RALBP1, RHOA, ROCK1, TLN1, TRIO, VAV1, VCL